Organism: Polaromonas naphthalenivorans CJ2
Source: RegPrecise 3
Regulator type: Transcription factor
Regulation mode: activator (repressor)
Size: 3 genes in 2 operons
Method: comparative genomics reconstruction; positions are relative to the first gene's start codon

Regulated operons:
Operon copA-cueR2
  Site: ACCCTGCCATGATGGCAAGGT at -82 (score 5.7)
  copA (Pnap_4090): Copper-translocating P-type ATPase (EC 3.6.3.4)
  cueR2 (Pnap_4091): Copper-responsive transcriptional regulator, MerR family
Operon copZ2
  Site: ACTTTGCCACCGTGGGAAGGT at -67 (score 5.5)
  copZ2 (Pnap_4089): Copper chaperone

Regulon: CueR regulon
Biological process: Copper resistance
Effector: Copper ion, (Cu+)
Regulator family: MerR
Regulator locus tag: Pnap_4091
Regulog: CueR - Comamonadaceae
